5,7-dimethoxycoumarin
Homo sapiens, Comparative Toxicogenomics Database, MeSH C037446

5,7-dimethoxycoumarin results in decreased phosphorylation of protein:
- MAPK1, MAPK3 (PMID 19424591)

5,7-dimethoxycoumarin results in increased expression of protein:
- HMBS (PMID 19424591)

5,7-dimethoxycoumarin results in decreased expression of mRNA:
- IL2 (PMID 35889507)

5,7-dimethoxycoumarin results in decreased secretion of protein:
- IL2 (PMID 35889507)

5,7-dimethoxycoumarin results in decreased expression of protein:
- RELA (PMID 35889507)

5,7-dimethoxycoumarin results in increased activity of protein:
- TYR (PMID 19424591)

Interactions in context:
- 5,7-dimethoxycoumarin inhibits the reaction [TNF protein results in increased expression of CXCL8 mRNA] (PMID 35889507)
- 5,7-dimethoxycoumarin inhibits the reaction [TNF protein results in increased expression of ICAM1 mRNA] (PMID 35889507)
- 5,7-dimethoxycoumarin inhibits the reaction [TNF protein results in increased expression of IL1B mRNA] (PMID 35889507)
- 5,7-dimethoxycoumarin results in increased phosphorylation of and results in decreased activity of MAP2K1 protein (PMID 19424591)
- 5,7-dimethoxycoumarin results in increased phosphorylation of and results in decreased activity of MAP2K2 protein (PMID 19424591)
- 5,7-dimethoxycoumarin inhibits the reaction [TNF protein results in increased expression of TNF mRNA] (PMID 35889507, 35889507)
- 5,7-dimethoxycoumarin inhibits the reaction [TNF protein results in increased expression of VCAM1 mRNA] (PMID 35889507)
- [5,7-dimethoxycoumarin co-treated with Valproic Acid] results in increased activity of TYR protein (PMID 23001511)
- [5,7-dimethoxycoumarin co-treated with Valproic Acid] results in increased expression of TYR mRNA (PMID 23001511)

Effects on cell and tissue processes:
- 5,7-dimethoxycoumarin results in increased dendrite morphogenesis, in Cell Line, Tumor (PMID 18202765)
- 5,7-dimethoxycoumarin results in increased negative regulation of cell population proliferation, in Cell Line, Tumor (PMID 18202765)
- 5,7-dimethoxycoumarin results in increased negative regulation of G0 to G1 transition, in Cell Line, Tumor (PMID 18202765)
- 5,7-dimethoxycoumarin results in increased positive regulation of melanin biosynthetic process, in Cell Line, Tumor (PMID 19424591)
- [5,7-dimethoxycoumarin co-treated with Valproic Acid] affects regulation of melanin biosynthetic process, in Cell Line, Tumor (PMID 23001511)
- 5,7-dimethoxycoumarin results in decreased T cell activation, in Jurkat Cells (PMID 35889507)
